EC 3.4.19.12: ubiquitinyl hydrolase 1 (BRENDA) (part 5 of 12)
Reaction: Thiol-dependent hydrolysis of ester, thioester, amide, peptide and isopeptide bonds formed by the C-terminal Gly of ubiquitin (a 76-residue protein attached to proteins as an intracellular targeting signal)
Source tissue in Homo sapiens: S9 cell (a bronchial epithelial cell line, the cells show increased UCH-L1 expression, overview) [Henderson 2010]; liver (healthy persons, and liver cirrhosis and HCC patients, quantitative USP44 determination, overview) [Kang 2010]; colon (colorectal mucosa) [Ma 2010]; colorectal cancer cell (lymph node metastasis, increased expression) [Ma 2010]; rectum (colorectal mucosa) [Ma 2010]; cerebrospinal fluid (UCHL1 content determination in benign and malign samples, overview) [Lewis 2010]; commercial preparation (recombinant UCHL1) [Lewis 2010]; epithelium [Seliger 2009a]; kidney (epithelium) [Seliger 2009a, Seliger 2009b]; kidney cancer cell (different cell lines) [Seliger 2009a]; central nervous system [Iizuka 2010]; neuroblastoma cell [Iizuka 2010]; neuron (UCH-L1 is abundantly expressed in neuronal cell) [Iizuka 2010]; SK-N-MC cell (a neuroblastoma cell line) [Iizuka 2010]; commercial preparation (recombinant UCH-L1) [Mitsui 2010]; KR-4 cell (a B lymphoblastoid cell line) [Bheda 2009a]; brain (cortex, UCH-L1M omprises about 30% of total UCH-L1 in diseased and normal human brain) [Liu 2009b]; oocyte (UCH-L1 is associated with the plasma membrane of oocytes) [Liu 2009b]; UCH-L1 is present in neurofibrillary tangles or Lewy bodies [Koharudin 2010]; neuron (UCHL1 is abundantly and selectively expressed in neurons) [Boudreaux 2010]; astrocyte [Day 2010]; brain (high content of UCHL1, distribution in brain tissues, overview) [Day 2010]; glial cell [Day 2010]; glioma cell [Day 2010]; large intestine [Day 2010]; UCHL1/PGP 9.5 is present prominently in brain, in addition to its neuronal localization, UCHL1/PGP 9.5 is also present in cells of the diffuse neuroendocrine system, traces of the protein are also seen in large intestine, kidney, ovary, and testis. Tissue distribution and immunohistochemic analysis, overview. Enzyme activity in the diffuse neuroendocrine system, e.g. in gastroenteropancreatic system, prostate, pulmonary neuroendocrine system, and cerebral cortex, detailed overview [Day 2010]; neuroendocrine cell (high content of UCHL1. UCHL1/PGP 9.5 is a highly conserved protein present in virtually all neurones and neuroendocrine cells as a major component of soluble cytoplasmic protein) [Day 2010]; neuron (high content of UCHL1. UCHL1/PGP 9.5 is a highly conserved protein present in virtually all neurones and neuroendocrine cells as a major component of soluble cytoplasmic protein) [Day 2010]; oocyte [Day 2010]; ovary (strong cytoplasmic staining of ova in primordial and developing follicles with moderate staining of the theca externa and the corpus luteum) [Day 2010]
Source tissue in Homo sapiens: retina (photoreceptor cells, bipolar cells, and amacrine cells are devoid of staining while the dendrites and axons of both the horizontal cells and the ganglion cells stain strongly) [Day 2010]; spermatogonium (spermatogonia in humans can be subdivided into three types, overview) [Day 2010]; epithelium (renal) [Seliger 2009b]; renal cell carcinoma cell (expression analysis of UCHL! in the renal cell carcinoma system, profiling, overview) [Seliger 2009b]; PC-3 cell [Song 2014]; RWPE-1 cell (human prostate cell line) [Song 2014]; MG-63 cell [Zheng 2015]; SAOS-2 cell [Zheng 2015]; 2-fTGH cell [Chipumuro 2012]; melanoma cell line [Wulfaenger 2013]; HEK-293T cell (isoform UCH-L1 does not partition to the membrane in the cultured cell lines tested) [Bishop 2014]; Neuro-2a cell (isoform UCH-L1 does not partition to the membrane in the cultured cell lines tested) [Bishop 2014]; neuron (isoform UCHL1 is differently processed in neurons compared with clonal cell lines. In primary cultured neurons, a proportion of UCH-L1M does partition to the membrane, but this does not require farnesylation) [Bishop 2014]; plasma [Diaz-Arrastia 2014]; brain (highly expressed in brain) [Song 2018]; brain (ubiquitin C-terminal hydrolase L1 is an extremely abundant protein in the brain. It is estimated to make up 1-5% of total neuronal protein) [Bishop 2016]; breast cancer cell (present in cancerous cells originating from tissues that do not normally express UCH-L1, including pancreatic cancer, colorectal cancer and invasive breast cancer) [Bishop 2016]; colorectal cancer cell (present in cancerous cells originating from tissues that do not normally express UCH-L1, including pancreatic cancer, colorectal cancer and invasive breast cancer) [Bishop 2016]; fibroblast (weakly expressed in fibroblasts during wound healing) [Bishop 2016]; gonad (low level) [Bishop 2016]; neuron (beyond its expression in neurons UCH-L1 has only very limited expression) [Bishop 2016]; pancreatic cancer cell (present in cancerous cells originating from tissues that do not normally express UCH-L1, including pancreatic cancer, colorectal cancer and invasive breast cancer) [Bishop 2016]; neuron (the enzyme is highly expressed in neurons) [Kang 2018]; MCF-7 cell [Wang 2016]; blood plasma (the median concentration of UCHL1 in the blood plasma of boys with cryptorchidism, is 5folds higher than in boys with inguinal hernia, whose testicles are located in the scrotum. Significant difference between UCHL1 levels in boys with cryptorchidism up to 2 years old, and above 2 years old. Older boys, whose testicles since birth are located in the inguinal pouch or in the abdominal cavity, have higher concentration of UCHL1 in their blood plasma, than boys from younger group) [Toliczenko-Bernatowicz 2018]
Source tissue in Homo sapiens: lung (the enzyme is highly expressed in idiopathic pulmonary fibrosis lungs) [Nan 2016]
Post-translational modification in Homo sapiens: ubiquitination (monoubiquitination is a posttranslational modification of UCH-L1 that controls the function of UCH-L1. It may occur reversibly to a lysine residue near the active site, probably K157, of UCH-L1. This modification restricts enzyme activity by preventing binding to the ubiquitinated targets, and permanent mono-ubiquitination, as mimicked by a ubiquitin-UCH-L1 fusion, inhibits UCH-L1 in its capacity to increase free ubiquitin levels. However, the lifetime of this modification on UCH-L1 is regulated by auto-deubiquitination) [Fang 2010]; lipoprotein (C-terminal farnesylation promotes the association of UCH-L1 with membranes. Inhibition of UCH-L1 farnesylation by farnesyltransferase inhibitor FTI-277) [Liu 2009b]
Variants in Homo sapiens: C90S (site-directed mutagenesis, isozyme L1, inactive) [Larsen 1996, Nishikawa 2003]; D176N (site-directed mutagenesis, isozyme L1, 97.5% reduced activity compared to wild-type) [Larsen 1996]; H161D (site-directed mutagenesis, isozyme L1, very low activity) [Larsen 1996]; H161K (catalytically inactive) [Larsen 1996]; H161K (site-directed mutagenesis, isozyme L1, nearly inactive) [Larsen 1996]; H161N (catalytically inactive) [Larsen 1996]; H161N (site-directed mutagenesis, isozyme L1, nearly inactive) [Larsen 1996]; H161Q (catalytically inactive) [Larsen 1996]; H161Q (site-directed mutagenesis, isozyme L1, nearly inactive) [Larsen 1996]; H161Y (catalytically inactive) [Larsen 1996]; H161Y (site-directed mutagenesis, isozyme L1, nearly inactive) [Larsen 1996]; H97N (85% activity compared to wild-type) [Larsen 1996]; H97N (site-directed mutagenesis, isozyme L1, slightly reduced activity) [Larsen 1996]; H97Q (85% activity compared to wild-type) [Larsen 1996]; H97Q (site-directed mutagenesis, isozyme L1, slightly reduced activity) [Larsen 1996]; Q37R (site-directed mutagenesis, isozyme L1, unaltered activity) [Larsen 1996]; C786A (site-directed mutagenesis, no activity) [Naviglio 1998]; C37A (site-directed mutagenesis) [Gong 2000]; C335S (site-directed mutagenesis of active site Cys335, unaltered substrate binding) [Gabriel 2002]; C90S (exchange of the active site cysteine) [Nishikawa 2003]; I93M (site-directed mutagenesis, isozyme L1, mutant shows increased risk for Parkinson's disease, 45.6% enzyme activity compared to wild-type) [Nishikawa 2003]; S18Y (site-directed mutagenesis, isozyme L1, mutant shows decreased risk for Parkinson's disease, 112.6% enzyme activity compared to wild-type) [Nishikawa 2003]; I93M (the mutation is linked to familial Parkinson's disease, the mutant dimer conformation is different from the wild-type enzyme deforming the globular form) [Naito 2006]; I93M (wild-type enzyme, mutant I93M (linked to familial Parkinson's disease) and S18Y (linked to reduced risk of Parkinson's disease) are all self-assembled dimers. The configuration of these dimers are quite different. The wild-type is a rotating ellipsoidal) [Naito 2006]; S18Y (the mutation is linked to reduced risk of Parkinson's disease, the mutant dimer conformation is different from the wild-type enzyme promoting the globularitiy) [Naito 2006]; S18Y (wild-type enzyme, mutant I93M (linked to familial Parkinson's disease) and S18Y (linked to reduced risk of Parkinson's disease) are all self-assembled dimers. The configuration of these dimers are quite different. The wild-type is a rotating ellipsoidal) [Naito 2006]
Variants in Homo sapiens: silencing of UCH-L1 by expression of siRNA in H1299 cells [Liu 2003]; D348A (site-directed mutagenesis, inactive mutant, leads to accumulation of ubiquitin on endosomes and the concomitant stabilization of an ubiquinated form of the signal transducing adeptor molecule, STAM) [McCullough 2004]; enzyme downregulation in HeLa cells by siRNA, enzyme inhibition influences the degradation of the EGF receptor [McCullough 2004]; C90S (site-directed mutagenesis, the mutant enzyme shows no hydrolase and ubiquitin binding activity) [Sakurai 2006]; D30A (site-directed mutagenesis, the mutant enzyme shows highly reduced hydrolase and ubiquitin binding activity) [Sakurai 2006]; C90S (site-directed mutagenesis, the mutant enzyme lacks C-terminal hydrolase activity but retains ubiquitin binding activity, the mutant shows similar physiological effects in recombinant transfected cells as the wild-type enzyme, overview) [Manago 2005]; C220S (sie-directed mutagenesis, structure analysis in comparison to the wild-type enzyme) [Das 2006]; S18Y (sie-directed mutagenesis, structure analysis in comparison to the wild-type enzyme) [Das 2006]; S18Y (monomeric in solution) [Das 2006]; S18Y (variant of the ubiquitin carboxy-terminal hydrolase L1 gene is associated with Parkinson's disease) [Facheris 2005]; I93M (missense mutation in the UCH-L1 gene in a German family with a familial case of Parkinson´s disease, decreases hydrolytic activity) [Gong 2007]; S18Y (reduces risk of Parkinson´s disease. The protective role reflects a restricted mechanism only applied in sporadic Parkinson´s disease patients. The mutant is less likely to form dimers. Mutation also present in patients with earlier/later onset of Huntington´s disease) [Gong 2007]; C132S (no effect on protein insolubility or interactions) [Kabuta 2008]; C152S (binds to monoubiquitin in both 4-hydroxy-2-nonenal-treated cells and untreated cells) [Kabuta 2008]; C220S (no effect on protein insolubility or interactions) [Kabuta 2008]; C90S (lacks hydrolase activity but maintains binding affinity for ubiquitin, does not exhibit notably increased insolubility upon 4-hydroxy-2-nonenal-treatment compared with UCH-L1 wild-type, has no effect on the interaction of UCH-L1 and tubulin) [Kabuta 2008]; D30K (lacks hydrolase activity and binding affinity for ubiquitin, has no effect on the interaction of UCH-L1 and tubulin) [Kabuta 2008]; H185A (displays increased interactions with tubulin) [Kabuta 2008]; I93M (mutation in UCH-L1 associated with familial Parkinsons disease, shows increased insolubility and elevated interactions with multiple proteins, promotes tubulin polymerization) [Kabuta 2008]
Variants in Homo sapiens: R63A (displays increased interactions with tubulin, causes a decrease in tubulin polymerization) [Kabuta 2008]; S18Y/I93M (increased insolubility) [Kabuta 2008]; C90S (increases cellular monoubiquitin levels, 30% is monoubiquitinated, whereas only 5-10% of wild-type is monoubiquitinated) [Meray 2007]; C90S/K157R (reduces monoubiquitination) [Meray 2007]; D30K (deficient in ubiquitin binding, is unable to increase cellular monoubiquitin levels) [Meray 2007]; H161D (30% is monoubiquitinated, whereas only 5-10% of wild-type is monoubiquitinated) [Meray 2007]; I93M (approximately doubles the monoubiquitination level of UCH-L1) [Meray 2007]; fusion protein UbVV/L8A-UCH-L1 contains an L8A mutation in the ubiquitin moiety. Efficiently binds ubiquitin, increases cellular monoubiquitin levels [Meray 2007]; S18Y (does not affect cellular levels of monoubiquitinated UCH-L1) [Meray 2007]; C88A (is inactive) [Yao 2006]; model simulations indicate that mutation in UCH-L1 causes more rapid accumulation and aggregation of alpha-synuclein than occurs in the sporadic forms of Parkinson´s disease [Raichur 2006]; S18Y (UCH-L1 mutant with protective effect, is significantly inversely associated with sporadic Parkinson's disease in Sweden and with a low age of onset (less-than-or-equal 50 years)) [Carmine Belin 2007]; C209S (catalytically inactive, does not suppress NF-kappaB nuclear translocation and transcriptional activity by targeting the TNFR signaling pathway at the level of the IkappaB kinase complex or upstream from it. Does not suppress polyubiquitinated RIP1 and does not enhance the levels of monubiquinated or unmodified RIP1 as compared to the wild-type) [Enesa 2008]; a catalytic mutant has no effect on proliferation of a UCH-L1 negative EBV transformed lymphoblastoid cell line and on inhibiting cell adhesion [Rolen 2009]; knockdown of UCH-L1 by RNAi inhibits the proliferation of Burkitt's lymphoma cells in suspension and semisolid agar and activates strong LFA-1-dependent homotypic adhesion. Recombinant expression of a catalytically active UCH-L1 promotes the proliferation of a UCH-L1-negative EBV transformed lymphoblastoid cell line, LCL, and inhibited cell adhesion, whereas a catalytic mutant has no effect [Rolen 2009]; C91A (catalytically inactive mutant, can still associate with the HCF-1 beta-propeller but cannot remove ubiquitin chains) [Misaghi 2009]; wild type Bap1 and the NHNY/AAAA mutant display robust activity. Mutation of the NHNY sequence abolishes the association with HCF-1 but does not alter the intrinsic enzymatic activity of the ubiquitin C-terminal hydrolase domain [Misaghi 2009]
Variants in Homo sapiens: C95A (enhances the interaction of ubiquitin dimers with UCH-L3) [Setsuie 2009]; C95S (active site mutant of UCH-L1) [Setsuie 2009]; C95S (active site mutant of UCH-L3, enhances the interaction of ubiquitin dimers with UCH-L3) [Setsuie 2009]; D33A (ubiquitin affinity deficient mutant, diminishes the interaction of ubiquitin dimers with UCH-L3) [Setsuie 2009]; C88A (mutant structure determination and comparison to the wild-type enzyme) [Nishio 2009]; I93M (naturally occuring mutation of Uch-L1 involved in the Parkinson's disease) [Weber 2009]; S18Y (naturally occuring mutation of Uch-L1 involved in the Huntington's disease) [Weber 2009]; gene rs5030732, genotyping and UCHL1 polymorphisms, expression analysis, overview [Wu 2010]; S18Y (a naturally occuring UCHL1 polymorphism, genotyping and allele frequencies in healthy persons and Alzheimer's disease patients of Swedish population, overview. The UCHL1 S18Y polymorphism does not show a protective effect against Alzheimer's disease) [Zetterberg 2010]; C90S (a UCH L1 mutant, that shows no binding to beta-catenin) [Bheda 2009a]; H161D (a UCH L1 mutant, that shows no binding to beta-catenin) [Bheda 2009a]; UCH L1 silencing with siRNAs leads to accumulation of beta-catenin [Bheda 2009a]; C220S (the mutant has in vitro ubiquitin hydrolase activity comparable to the wild-type protein) [Liu 2009b]; S18Y (a naturally occuring polymorph, replacing the weak CKAA farnesylation motif with the optimal CVIM motif (S18Y/CVIM UCH-L1) leads to significantly increased accumulation of alpha-synuclein relative to S18Y) [Liu 2009b]; C132A (site-directed mutagenesis, the mutant behaves similar to the wild-type enzyme) [Koharudin 2010]; C152A (site-directed mutagenesis, removal of the C152 thiol group by mutation renders the protein refractory to attack by 15-deoxy-DELTA12,14-prostaglandin J2) [Koharudin 2010]; C201A (site-directed mutagenesis, the mutant behaves similar to the wild-type enzyme) [Koharudin 2010]; C220A (site-directed mutagenesis, the mutant behaves similar to the wild-type enzyme) [Koharudin 2010]; C47A (site-directed mutagenesis, the mutant behaves similar to the wild-type enzyme) [Koharudin 2010]; C90A (site-directed mutagenesis, the mutant behaves similar to the wild-type enzyme) [Koharudin 2010]; I93M (the UCH-L1 mutant is associated with Parkinson's disease. The mutant enzyme protein is well-folded, structurally similar to the wild-type protein, and aggregates upon conjugation by cyclopentenone prostaglandins) [Koharudin 2010]
Variants in Homo sapiens: C90S (a catalytically inactive mutant of UCHL1) [Boudreaux 2010]; F214A (the F214A mutant binds with approximately 60fold less affinity to ubiquitin compared to the wild-type UCH-L1, it shows highly reduced activity compared tot he wild-type enzyme) [Boudreaux 2010]; I93M (the mutant is a Parkinson disease-associated variant of UCH-L1, structure determination and comparison) [Boudreaux 2010]; S18Y (the mutant is a Parkinson disease-associated variant of UCH-L1, structure determination and comparison) [Boudreaux 2010]; I93M (naturally occuring mutation involved in Parkinson's disease) [Day 2010]; S18Y (naturally occuring mutation involved in Parkinson's disease) [Day 2010]; C95S (active-site mutant. In highly metastatic prostate PC-3 cells, presence of UCH-L3 inhibits the cell migration and invasion but mutant C95S has no effects) [Song 2014]; Q82A (kcat and Km can not be determined individually because, even at concentrations of ubiquitin 7-amido-4-methylcoumarin as high as 12 microM, the Michaelis-Menten plot is still rising linearly with substrate concentration, not reaching the plateau that is diagnostic of saturation) [Boudreaux 2012]; Q84A (Km (ubiquitin 7-amido-4-methylcoumarin) increased compared to wild-type, kcat (ubiquitin 7-amido-4-methylcoumarin) decreased) [Boudreaux 2012]; Q89A (Km (ubiquitin 7-amido-4-methylcoumarin) increased compared to wild-type, kcat (ubiquitin 7-amido-4-methylcoumarin) decreased) [Boudreaux 2012]; C90S (mutant shows same interaction pattern as wild-type. Mutant shows no hydrolase activity) [Kabuta 2013]; D176A (mutant shows an increased interaction with CDK4 compared to wild-type) [Kabuta 2013]; DELTA148-190 (deletion mutant containing amino acids 148-190 interacts with CDK4) [Kabuta 2013]; DELTA148-223 (deletion mutant containing amino acids 148-223 interacts with CDK4) [Kabuta 2013]; DELTA160-190 (deletion mutant containing amino acids 160-190 interacts with CDK4) [Kabuta 2013]; DELTA160-223 (deletion mutant containing amino acids 160-223 interacts with CDK4) [Kabuta 2013]; DELTA188-223 (deletion mutant containing amino acids 188-223 does not interact with CDK4) [Kabuta 2013]; E174A (mutant shows an increased interaction with CDK4 compared to wild-type) [Kabuta 2013]; H165A (mutant shows an increased interaction with CDK4 compared to wild-type) [Kabuta 2013]; I93M (mutant shows a stronger interaction with CDK1, CDK4 and CDK5 compared to wild-type. Hydrolase and ligase activity are reduced in mutant compared to wild-type) [Kabuta 2013]
Variants in Homo sapiens: R63A (mutant shows an increased interaction with CDK4 compared to wild-type) [Kabuta 2013]; C-terminal deletion of the final four Rrsidues of isoform UCH-L1 (CKAA) leads to increased membrane association and decreased solubility. Deletion disrupts the protein secondary structure, leads to abrogation of substrate binding, increased cell death, and an abnormal intracellular distribution [Bishop 2014]; E7A (point mutation in UCH-L1 is identified as the cause of early onset neurodegeneration in three siblings who appear normal at birth, but became blind at 5 years old and suffer progressive neurological dysfunction and cerebellar ataxia, and are unable to stand by the age of 30) [Bishop 2016]; I93M (transgenic mice expressing the human I93M gene are born normally and are fertile. They do display aberrant dopaminergic neuron morphology in the substantia nigra at 12 weeks, consistent with degeneration and a loss of dopaminergic neurons at 20 weeks. The I93M mutation decreases UCHL1 solubility, corresponding with an apparent loss of alpha-helical structure seen via circular dichroism, and a reduction in hydrolytic activity by approximately 50%) [Bishop 2016]; S18Y (mutation in UCH-L1 exerts a neuroprotective effect against Parkinson's disease. The S18Y mutant is initially reported as a polymorphism, present in approximately 46-61% of those studied in Asian populations, and 16-24% in European Caucasian populations who show a reduced risk of Parkinson's disease) [Bishop 2016]
Subunits in Homo sapiens: monomer (1 * 110000, SDS-PAGE, monomeric under reducing conditions) [Falquet 1995]; x * 130000, SDS-PAGE [Naviglio 1998]; secondary structure analysis of wild-type and mutant isozyme L1 by circular dichroism spectroscopy [Nishikawa 2003]; x '* 28900, SDS-PAGE [Naito 2006]; dimer (wild-type enzyme, mutant I93M (linked to familial Parkinson's disease) and S18Y (linked to reduced risk of Parkinson's disease) are all self-assembled dimers. The configuration of these dimers are quite different. The wild-type is a rotating ellipsoidal) [Naito 2006]; the wild-type enzyme is a rotating ellipsoidal dimer, small-angle neutron scattering [Naito 2006]; AMSH contains the JAMM motif, i.e. JAB1/MPN/Mov34 metalloenzyme motif, in the active site [McCullough 2004]; dimer (crystallography) [Das 2006]; dimer (in crystal structure) [Das 2006]; monomer (in solution, sedimentation equilibrium analysis) [Das 2006]; monomer (in solution, sedimentation equilibrium experiments) [Das 2006]; structure-function relationship [Das 2006]; the catalytic domain, the UCH-domain, i.e. UCH37N, of UCH37 comprises residues 1-228 residues. UCH37N is composed of a central six-stranded anti-parallel beta-sheet, with seven alpha-helices on either side of the sheet causing it to form a bilobal structure, loop and active site structures, overview [Nishio 2009]; dimer (UCH-L1 can form dimers, whose form seems to act as another enzymatic activity in UCH-L1, ubiquitin ligase activity) [Fang 2010]; monomer (no dimerization of UCH-L3) [Fang 2010]; NMR structure determination of purified GST-tagged UCH-L1, resonance assignments in conjunction with the crystal structure of UCH-L1, PDB entry 2ETL, overview [Andersson 2009]; x * 25902, UCH-L1, mass spectrometry [Koharudin 2010]; the crystal structure of apo UCHL1 shows that the active-site residues are not aligned in a canonical form, with the nucleophilic cysteine being 7.7 A from the general base histidine, an arrangement consistent with an inactive form of the enzyme [Boudreaux 2010]
Molecular weight in Homo sapiens: 110000 Da (analytical ultracentrifugation) [Falquet 1995]; 130000 Da (x * 130000, SDS-PAGE) [Naviglio 1998]; 28900 Da (x * 28900, SDS-PAGE) [Naito 2006]; 25000 Da (immunoblot analysis) [Bifsha 2007]; 25902 Da (x * 25902, UCH-L1, mass spectrometry) [Koharudin 2010]

References:
[Larsen 1996] Larsen, C.N.; Price, J.S.; Wilkinson, K.D. Substrate binding and catalysis by ubiquitin C-terminal hydrolases: identification of two active site residues (1996), Biochemistry, 35, 6735-6744.
[Falquet 1995] Falquet, L.; Paquet, N.; Frutiger, S.; Hughes, G.J.; Hoang-Van, K.; Jaton, J.C. A human de-ubiquitinating enzyme with both isopeptidase and peptidase activities in vitro (1995), FEBS Lett., 359, 73-77.
[Naviglio 1998] Naviglio, S.; Mattecucci, C.; Matoskova, B.; Nagase, T.; Nomura, N.; Di Fiore, P.P.; Draetta, G.F. UBPY: a growth-regulated human ubiquitin isopeptidase (1998), EMBO J., 17, 3241-3250.
[Gong 2000] Gong, L.; Kamitani, T.; Millas, S.; Yeh, E.T. Identification of a novel isopeptidase with dual specificity for ubiquitin- and NEDD8-conjugated proteins (2000), J. Biol. Chem., 275, 14212-14216.
[Gabriel 2002] Gabriel, J.M.; Lacombe, T.; Carobbio, S.; Paquet, N.; Bisig, R.; Cox, J.A.; Jaton, J.C. Zinc is required for the catalytic activity of the human deubiquitinating isopeptidase T (2002), Biochemistry, 41, 13755-13766.
[Nishikawa 2003] Nishikawa, K.; Li, H.; Kawamura, R.; Osaka, H.; Wang, Y.L.; Hara, Y.; Hirokawa, T.; Manago, Y.; Amano, T.; Noda, M.; Aoki, S.; Wada, K. Alterations of structure and hydrolase activity of parkinsonism-associated human ubiquitin carboxyl-terminal hydrolase L1 variants (2003), Biochem. Biophys. Res. Commun., 304, 176-183.
[Naito 2006] Naito, S.; Mochizuki, H.; Yasuda, T.; Mizuno, Y.; Furusaka, M.; Ikeda, S.; Adachi, T.; Shimizu, H.M.; Suzuki, J.; Fujiwara, S.; Okada, T.; Nishikawa, K.; Aoki, S.; Wada, K. Characterization of multimetric variants of ubiquitin carboxyl-terminal hydrolase L1 in water by small-angle neutron scattering (2006), Biochem. Biophys. Res. Commun., 339, 717-725.
[Liu 2003] Liu, Y.; Lashuel, H.A.; Choi, S.; Xing, X.; Case, A.; Ni, J.; Yeh, L.A.; Cuny, G.D.; Stein, R.L.; Lansbury, P.T., Jr. Discovery of inhibitors that elucidate the role of UCH-L1 activity in the H1299 lung cancer cell line (2003), Chem. Biol., 10, 837-846.
[McCullough 2004] McCullough, J.; Clague, M.J.; Urbe, S. AMSH is an endosome-associated ubiquitin isopeptidase (2004), J. Cell Biol., 166, 487-492.
[Sakurai 2006] Sakurai, M.; Ayukawa, K.; Setsuie, R.; Nishikawa, K.; Hara, Y.; Ohashi, H.; Nishimoto, M.; Abe, T.; Kudo, Y.; Sekiguchi, M.; Sato, Y.; Aoki, S.; Noda, M.; Wada, K. Ubiquitin C-terminal hydrolase L1 regulates the morphology of neural progenitor cells and modulates their differentiation (2006), J. Cell Sci., 119, 162-171.
[Manago 2005] Manago, Y.; Kanahori, Y.; Shimada, A.; Sato, A.; Amano, T.; Sato-Sano, Y.; Setsuie, R.; Sakurai, M.; Aoki, S.; Wang, Y.L.; Osaka, H.; Wada, K.; Noda, M. Potentiation of ATP-induced currents due to the activation of P2X receptors by ubiquitin carboxy-terminal hydrolase L1 (2005), J. Neurochem., 92, 1061-1072.
[Das 2006] Das, C.; Hoang, Q.Q.; Kreinbring, C.A.; Luchansky, S.J.; Meray, R.K.; Ray, S.S.; Lansbury, P.T.; Ringe, D.; Petsko, G.A. Structural basis for conformational plasticity of the Parkinson's disease-associated ubiquitin hydrolase UCH-L1 (2006), Proc. Natl. Acad. Sci. USA, 103, 4675-4680.
[Facheris 2005] Facheris, M.; Strain, K.J.; Lesnick, T.G.; de Andrade, M.; Bower, J.H.; Ahlskog, J.E.; Cunningham, J.M.; Lincoln, S.; Farrer, M.J.; Rocca, W.A.; Maraganore, D.M. UCHL1 is associated with Parkinsons disease: A case-unaffected sibling and case-unrelated control study (2005), Neurosci. Lett., 381, 131-134.
[Bifsha 2007] Bifsha, P.; Landry, K.; Ashmarina, L.; Durand, S.; Seyrantepe, V.; Trudel, S.; Quiniou, C.; Chemtob, S.; Xu, Y.; Gravel, R.A.; Sladek, R.; Pshezhetsky, A.V. Altered gene expression in cells from patients with lysosomal storage disorders suggests impairment of the ubiquitin pathway (2007), Cell Death Differ., 14, 511-523.
[Gong 2007] Gong, B.; Leznik, E. The role of ubiquitin C-terminal hydrolase L1 in neurodegenerative disorders (2007), Drug News Perspect., 20, 365-370.
[Kabuta 2008] Kabuta, T.; Setsuie, R.; Mitsui, T.; Kinugawa, A.; Sakurai, M.; Aoki, S.; Uchida, K.; Wada, K. Aberrant molecular properties shared by familial Parkinsons disease-associated mutant UCH-L1 and carbonyl-modified UCH-L1 (2008), Hum. Mol. Genet., 17, 1482-1496.
[Meray 2007] Meray, R.K.; Lansbury, P.T. Reversible monoubiquitination regulates the Parkinson disease-associated ubiquitin hydrolase UCH-L1 (2007), J. Biol. Chem., 282, 10567-10575.
[Yao 2006] Yao, T.; Song, L.; Xu, W.; DeMartino, G.N.; Florens, L.; Swanson, S.K.; Washburn, M.P.; Conaway, R.C.; Conaway, J.W.; Cohen, R.E. Proteasome recruitment and activation of the Uch37 deubiquitinating enzyme by Adrm1 (2006), Nat. Cell Biol., 8, 994-1002.
[Raichur 2006] Raichur, A.; Vali, S.; Gorin, F. Dynamic modeling of alpha-synuclein aggregation for the sporadic and genetic forms of Parkinsons disease (2006), Neuroscience, 142, 859-870.
[Carmine Belin 2007] Carmine Belin, A.; Westerlund, M.; Bergman, O.; Nissbrandt, H.; Lind, C.; Sydow, O.; Galter, D. S18Y in ubiquitin carboxy-terminal hydrolase L1 (UCH-L1) associated with decreased risk of Parkinsons disease in Sweden (2007), Parkinsonism Relat. Disord., 13, 295-298.
[Enesa 2008] Enesa, K.; Zakkar, M.; Chaudhury, H.; Luong, l.e..A.; Rawlinson, L.; Mason, J.C.; Haskard, D.O.; Dean, J.L.; Evans, P.C. NF-kappaB suppression by the deubiquitinating enzyme Cezanne: a novel negative feedback loop in pro-inflammatory signaling (2008), J. Biol. Chem., 283, 7036-7045.
[Rolen 2009] Rolen, U.; Freda, E.; Xie, J.; Pfirmann, T.; Frisan, T.; Masucci, M.G. The Ubiquitin C-terminal Hydrolase UCH-L1 regulates B-cell proliferation and integrin activation (2009), J. Cell. Mol. Med., 13, 1666-1678.
[Misaghi 2009] Misaghi, S.; Ottosen, S.; Izrael-Tomasevic, A.; Arnott, D.; Lamkanfi, M.; Lee, J.; Liu, J.; ORourke, K.; Dixit, V.M.; Wilson, A.C. Association of C-terminal ubiquitin hydrolase BAP1 with cell cycle regulator HCF-1 (2009), Mol. Cell. Biol., 29, 2181-2192.
[Setsuie 2009] Setsuie, R.; Sakurai, M.; Sakaguchi, Y.; Wada, K. Ubiquitin dimers control the hydrolase activity of UCH-L3 (2009), Neurochem. Int., 54, 314-321.
[Nishio 2009] Nishio, K.; Kim, S.W.; Kawai, K.; Mizushima, T.; Yamane, T.; Hamazaki, J.; Murata, S.; Tanaka, K.; Morimoto, Y. Crystal structure of the de-ubiquitinating enzyme UCH37 (human UCH-L5) catalytic domain (2009), Biochem. Biophys. Res. Commun., 390, 855-860.
[Fang 2010] Fang, Y.; Fu, D.; Shen, X.Z. The potential role of ubiquitin C-terminal hydrolases in oncogenesis (2010), Biochim. Biophys. Acta, 1806, 1-6.
[Andersson 2009] Andersson, F.I.; Jackson, S.E.; Hsu, S.T. Backbone assignments of the 26 kDa neuron-specific ubiquitin carboxyl-terminal hydrolase L1 (UCH-L1) (2009), Biomol. NMR Assign., 4, 41-43.
[Weber 2009] Weber, B.; Schaper, C.; Wang, Y.; Scholz, J.; Bein, B. Interaction of the ubiquitin carboxyl terminal esterase L1 with alpha(2)-adrenergic receptors inhibits agonist-mediated p44/42 MAP kinase activation (2009), Cell. Signal., 21, 1513-1521.
[Wu 2010] Wu, Y.R.; Chen, C.M.; Chen, Y.C.; Chao, C.Y.; Ro, L.S.; Fung, H.C.; Hsiao, Y.C.; Hu, F.J.; Lee-Chen, G.J. Ubiquitin specific proteases USP24 and USP40 and ubiquitin thiolesterase UCHL1 polymorphisms have synergic effect on the risk of Parkinsons disease among Taiwanese (2010), Clin. Chim. Acta, 411, 955-958.
[Henderson 2010] Henderson, M.J.; Vij, N.; Zeitlin, P.L. Ubiquitin C-terminal hydrolase-L1 protects cystic fibrosis transmembrane conductance regulator from early stages of proteasomal degradation (2010), J. Biol. Chem., 285, 11314-11325.
[Kang 2010] Kang, X.; Sun, L.; Guo, K.; Shu, H.; Yao, J.; Qin, X.; Liu, Y. Serum protein biomarkers screening in HCC patients with liver cirrhosis by ICAT-LC-MS/MS (2010), J. Cancer Res. Clin. Oncol., 136, 1151-1159.
[Ma 2010] Ma, Y.; Zhao, M.; Zhong, J.; Shi, L.; Luo, Q.; Liu, J.; Wang, J.; Yuan, X.; Huang, C. Proteomic profiling of proteins associated with lymph node metastasis in colorectal cancer (2010), J. Cell. Biochem., 110, 1512-1519.
[Lewis 2010] Lewis, S.B.; Wolper, R.; Chi, Y.Y.; Miralia, L.; Wang, Y.; Yang, C.; Shaw, G. Identification and preliminary characterization of ubiquitin C terminal hydrolase 1 (UCHL1) as a biomarker of neuronal loss in aneurysmal subarachnoid hemorrhage (2010), J. Neurosci. Res., 88, 1475-1484.
[Seliger 2009a] Seliger, B.; Handke, D.; Schabel, E.; Bukur, J.; Lichtenfels, R.; Dammann, R. Epigenetic control of the ubiquitin carboxyl terminal hydrolase 1 in renal cell carcinoma (2009), J. Transl. Med., 7, 90.
[Iizuka 2010] Iizuka, N.; Okamoto, K.; Matsushita, R.; Kimura, M.; Nagai, K.; Arito, M.; Kurokawa, M.S.; Masuko, K.; Suematsu, N.; Hirohata, S.; Kato, T. Identification of autoantigens specific for systemic lupus erythematosus with central nervous system involvement (2010), Lupus, 19, 717-726.
[Zetterberg 2010] Zetterberg, M.; Sjoelander, A.; von Otter, M.; Palmer, M.S.; Landgren, S.; Minthon, L.; Wallin, A.; Andreasen, N.; Blennow, K.; Zetterberg, H. Ubiquitin carboxy-terminal hydrolase L1 (UCHL1) S18Y polymorphism in Alzheimers disease (2010), Mol. Neurodegener., 5, 11.
[Mitsui 2010] Mitsui, T.; Hirayama, K.; Aoki, S.; Nishikawa, K.; Uchida, K.; Matsumoto, T.; Kabuta, T.; Wada, K. Identification of a novel chemical potentiator and inhibitors of UCH-L1 by in silico drug screening (2010), Neurochem. Int., 56, 679-686.
[Bheda 2009a] Bheda, A.; Yue, W.; Gullapalli, A.; Whitehurst, C.; Liu, R.; Pagano, J.S.; Shackelford, J. Positive reciprocal regulation of ubiquitin C-terminal hydrolase L1 and beta-catenin/TCF signaling (2009), PLoS ONE, 4, e5955.
[Liu 2009b] Liu, Z.; Meray, R.K.; Grammatopoulos, T.N.; Fredenburg, R.A.; Cookson, M.R.; Liu, Y.; Logan, T.; Lansbury, P.T. Membrane-associated farnesylated UCH-L1 promotes alpha-synuclein neurotoxicity and is a therapeutic target for Parkinsons disease (2009), Proc. Natl. Acad. Sci. USA, 106, 4635-4640.
[Koharudin 2010] Koharudin, L.M.; Liu, H.; Di Maio, R.; Kodali, R.B.; Graham, S.H.; Gronenborn, A.M. Cyclopentenone prostaglandin-induced unfolding and aggregation of the Parkinson disease-associated UCH-L1 (2010), Proc. Natl. Acad. Sci. USA, 107, 6835-6840.
[Boudreaux 2010] Boudreaux, D.A.; Maiti, T.K.; Davies, C.W.; Das, C. Ubiquitin vinyl methyl ester binding orients the misaligned active site of the ubiquitin hydrolase UCHL1 into productive conformation (2010), Proc. Natl. Acad. Sci. USA, 107, 9117-9122.
[Day 2010] Day, I.N.; Thompson, R.J. UCHL1 (PGP 9.5): neuronal biomarker and ubiquitin system protein (2010), Prog. Neurobiol., 90, 327-362.
[Seliger 2009b] Seliger, B.; Dressler, S.P.; Wang, E.; Kellner, R.; Recktenwald, C.V.; Lottspeich, F.; Marincola, F.M.; Baumgaertner, M.; Atkins, D.; Lichtenfels, R. Combined analysis of transcriptome and proteome data as a tool for the identification of candidate biomarkers in renal cell carcinoma (2009), Proteomics, 9, 1567-1581.
[Song 2014] Song, H.M.; Lee, J.E.; Kim, J.H. Ubiquitin C-terminal hydrolase-L3 regulates EMT process and cancer metastasis in prostate cell lines (2014), Biochem. Biophys. Res. Commun., 452, 722-727.
[Zheng 2015] Zheng, S.; Qiao, G.; Min, D.; Zhang, Z.; Lin, F.; Yang, Q.; Feng, T.; Tang, L.; Sun, Y.; Zhao, H.; Li, H.; Yu, W.; Yang, Y.; Shen, Z.; Yao, Y. Heterogeneous expression and biological function of ubiquitin carboxy-terminal hydrolase-L1 in osteosarcoma (2015), Cancer Lett., 359, 36-46.
[Chipumuro 2012] Chipumuro, E.; Henriksen, M. The ubiquitin hydrolase USP22 contributes to 3'-end processing of JAK-STAT-inducible genes (2012), FASEB J., 26, 842-854.
[Boudreaux 2012] Boudreaux, D.A.; Chaney, J.; Maiti, T.K.; Das, C. Contribution of active site glutamine to rate enhancement in ubiquitin C-terminal hydrolases (2012), FEBS J., 279, 1106-1118.
[Wulfaenger 2013] Wulfaenger, J.; Biehl, K.; Tetzner, A.; Wild, P.; Ikenberg, K.; Meyer, S.; Seliger, B. Heterogeneous expression and functional relevance of the ubiquitin carboxyl-terminal hydrolase L1 in melanoma (2013), Int. J. Cancer, 133, 2522-2532.
[Kabuta 2013] Kabuta, T.; Mitsui, T.; Takahashi, M.; Fujiwara, Y.; Kabuta, C.; Konya, C.; Tsuchiya, Y.; Hatanaka, Y.; Uchida, K.; Hohjoh, H.; Wada, K. Ubiquitin C-terminal hydrolase L1 (UCH-L1) acts as a novel potentiator of cyclin-dependent kinases to enhance cell proliferation independently of its hydrolase activity (2013), J. Biol. Chem., 288, 12615-12626.
[Bishop 2014] Bishop, P.; Rubin, P.; Thomson, A.R.; Rocca, D.; Henley, J.M. The ubiquitin C-terminal hydrolase L1 (UCH-L1) C terminus plays a key role in protein stability, but its farnesylation is not required for membrane association in primary neurons (2014), J. Biol. Chem., 289, 36140-36149.
[Diaz-Arrastia 2014] Diaz-Arrastia, R.; Wang, K.K.; Papa, L.; Sorani, M.D.; Yue, J.K.; Puccio, A.M.; McMahon, P.J.; Inoue, T.; Yuh, E.L.; Lingsma, H.F.; Maas, A.I.; Valadka, A.B.; Okonkwo, D.O.; Manley, G.T.; Manley, G.T. Acute biomarkers of traumatic brain injury: relationship between plasma levels of ubiquitin C-terminal hydrolase-L1 and glial fibrillary acidic protein (2014), J. Neurotrauma, 31, 19-25.
[Song 2018] Song, I.K.; Kim, H.J.; Magesh, V.; Lee, K.J. Ubiquitin C-terminal hydrolase-L1 plays a key role in angiogenesis by regulating hydrogen peroxide generated by NADPH oxidase 4 (2018), Biochem. Biophys. Res. Commun., 495, 1567-1572 .
[Bishop 2016] Bishop, P.; Rocca, D.; Henley, J.M. Ubiquitin C-terminal hydrolase L1 (UCH-L1) structure, distribution and roles in brain function and dysfunction (2016), Biochem. J., 473, 2453-2462 .
[Kang 2018] Kang, S.J.; Kim, J.S.; Park, S.M. Ubiquitin C-terminal hydrolase L1 regulates lipid raft-dependent endocytosis (2018), Exp. Neurobiol., 27, 377-386 .
[Wang 2016] Wang, W.; Zou, L.; Zhou, D.; Zhou, Z.; Tang, F.; Xu, Z.; Liu, X. Overexpression of ubiquitin carboxyl terminal hydrolase-L1 enhances multidrug resistance and invasion/metastasis in breast cancer by activating the MAPK/Erk signaling pathway (2016), Mol. Carcinog., 55, 1329-1342 .
[Toliczenko-Bernatowicz 2018] Toliczenko-Bernatowicz, D.; Matuszczak, E.; Tylicka, M.; Szymanska, B.; Komarowska, M.; Gorodkiewicz, E.; Debek, W.; Hermanowicz, A. Overexpression of ubiquitin carboxyl-terminal hydrolase 1 (UCHL1) in boys with cryptorchidism (2018), PLoS ONE, 13, e0191806 .
[Nan 2016] Nan, L.; Jacko, A.M.; Tan, J.; Wang, D.; Zhao, J.; Kass, D.J.; Ma, H.; Zhao, Y. Ubiquitin carboxyl-terminal hydrolase-L5 promotes TGFbeta-1 signaling by de-ubiquitinating and stabilizing Smad2/Smad3 in pulmonary fibrosis (2016), Sci. Rep., 6, 33116 .